igf1 (ZFIN:ZDB-GENE-010607-2)
GO-CAM causal activity model. Organism: Danio rerio.

Annotated activities:
- igf1 has insulin-like growth factor receptor binding [direct assay, physical interaction: PMID 11956169, PMID 19759899]
- igf1 acts causally upstream of or within positive regulation of cell population proliferation [direct assay: DOI:10.2331/fishsci.68.sup1_765]
- igf1 acts causally upstream of or within dorsal/ventral pattern formation [mutant phenotype: PMID 15602699]
Other statements:
- igf1 (located in extracellular region) [author statement without traceable support: PMID 15797461]